Tetanus Antitoxin
Homo sapiens, Comparative Toxicogenomics Database, MeSH D013743

Effects on cell and tissue processes:
- [Arsenic results in decreased humoral immune response mediated by circulating immunoglobulin] which results in decreased abundance of Tetanus Antitoxin, in Immune Sera (PMID 31051324)
- [Arsenic results in decreased immunoglobulin production involved in immunoglobulin-mediated immune response] which results in decreased abundance of Tetanus Antitoxin, in Immune Sera (PMID 31051324)
